3-hydroxy-9-oxo-9,10-seco-chola-1,3,5-trien-22-oate + ATP + CoA = 3-hydroxy-9-oxo-9,10-seco-chola-1,3,5-trien-22-oyl-CoA + AMP + diphosphate
Rhea reaction RHEA:43876

Left side:
- 3-hydroxy-9-oxo-9,10-seco-chola-1,3,5-trien-22-oate [3-hydroxy-9-oxo-9,10-seco-23,24-bisnorchola-1,3,5(10)-trien-22-oate]: CHEBI:83797; formula C22H29O4, charge -1; SMILES Cc1ccc(O)cc1CC[C@@H]1C(=O)CC[C@]2(C)[C@@H]([C@H](C)C(=O)[O-])CC[C@@H]12
- ATP [ATP(4−)]: CHEBI:30616; formula C10H12N5O13P3, charge -4; SMILES Nc1ncnc2c1ncn2[C@@H]1O[C@H](COP(=O)([O-])OP(=O)([O-])OP(=O)([O-])[O-])[C@@H](O)[C@H]1O
- CoA [coenzyme A(4−)]: CHEBI:57287; formula C21H32N7O16P3S, charge -4; SMILES CC(C)(COP(=O)([O-])OP(=O)([O-])OC[C@H]1O[C@@H](n2cnc3c(N)ncnc32)[C@H](O)[C@@H]1OP(=O)([O-])[O-])[C@@H](O)C(=O)NCCC(=O)NCCS
Right side:
- 3-hydroxy-9-oxo-9,10-seco-chola-1,3,5-trien-22-oyl-CoA [3-hydroxy-9-oxo-9,10-seco-23,24-bisnorchola-1,3,5(10)-trien-22-oyl-CoA(4−)]: CHEBI:83794; formula C43H60N7O19P3S, charge -4; SMILES Cc1ccc(O)cc1CC[C@@H]1C(=O)CC[C@]2(C)[C@@H]([C@H](C)C(=O)SCCNC(=O)CCNC(=O)[C@H](O)C(C)(C)COP(=O)([O-])OP(=O)([O-])OC[C@H]3O[C@@H](n4cnc5c(N)ncnc54)[C@H](O)[C@@H]3OP(=O)([O-])[O-])CC[C@@H]12
- AMP [adenosine 5'-monophosphate(2−)]: CHEBI:456215; formula C10H12N5O7P, charge -2; SMILES Nc1ncnc2c1ncn2[C@@H]1O[C@H](COP(=O)([O-])[O-])[C@@H](O)[C@H]1O
- diphosphate [diphosphate(3−)]: CHEBI:33019; formula HO7P2, charge -3; SMILES O=P([O-])([O-])OP(=O)([O-])O
Reaction SMILES (left to right): [H][C@@]12CC[C@]([H])([C@H](C)C(=O)[O-])[C@@]1(C)CCC(=O)[C@@]2([H])CCC1=CC(O)=CC=C1C.NC1=NC=NC2=C1N=CN2[C@@H]1O[C@H](COP(=O)([O-])OP(=O)([O-])OP(=O)([O-])[O-])[C@@H](O)[C@H]1O.CC(C)(COP(=O)([O-])OP(=O)([O-])OC[C@H]1O[C@@H](N2C=NC3=C2N=CN=C3N)[C@H](O)[C@@H]1OP(=O)([O-])[O-])[C@@H](O)C(=O)NCCC(=O)NCCS>>[H][C@]1([C@]([H])(C)C(=O)SCCNC(=O)CCNC(=O)[C@H](O)C(C)(C)COP(=O)([O-])OP(=O)([O-])OC[C@H]2O[C@@H](N3C=NC4=C3N=CN=C4N)[C@H](O)[C@@H]2OP(=O)([O-])[O-])CC[C@]2([H])[C@]1(C)CCC(=O)[C@@]2([H])CCC1=CC(O)=CC=C1C.NC1=NC=NC2=C1N=CN2[C@@H]1O[C@H](COP(=O)([O-])[O-])[C@@H](O)[C@H]1O.O=P([O-])([O-])OP(=O)([O-])O
Status: approved, chemically balanced.
Specific form of: a carboxylate + ATP + CoA = an acyl-CoA + AMP + diphosphate (RHEA:24336)

Enzymes curated in Swiss-Prot (1 proteins, 1 organisms):
- Rhodococcus jostii (strain RHA1): casI, Steroid-22-oyl-CoA synthetase (Q0S4D7; physiological direction left-to-right; experimental; PMID:24244004)

Literature: PMID:24244004
